Phosphatidylinositol 3-kinase-Akt (PI3K-Akt) pathway becomes activated via stimulation of receptor tyrosine kinases (RTKs) and the assembly of receptor–PI3K complexes
Signaling Mechanisms in Neuroendocrine Tumors as Targets for Therapy. Barbara Zarebczan, et al. Endocrinol Metab Clin North Am. ;39(4):801-810. PMC3011942, F1

The phosphatidylinositol 3-kinase-Akt (PI3K-Akt) pathway becomes activated via stimulation of receptor tyrosine kinases (RTKs) and the assembly of receptor–PI3K complexes. The complex then catalyses the conversion of PIP2 to PIP3. PIP3 then helps to activate AKT. Activated AKT then mediates the activation and inhibition of several targets, including GSK3β, glycogen synthase kinase-3β; mTOR, mammalian target of rapamycin; and NF-κB, nuclear factor of κB resulting in cellular growth, metabolism, and survival.Reprinted by permission from Macmillan Publishers Ltd: Vivanco I, Sawyers C. The phosphatidylinositol 3-Kinase AKT pathway in human cancer. Nat Rev Cancer 2002;2(7):489–501.

Candidate Homo sapiens genes, from OCR of the figure and alias matching: PDK1, PDK2, PTEN, RAC1, CDC42, MTOR, GSK3B, BAD, MDM2
Candidate Mus musculus genes, from OCR of the figure and alias matching: Pdk1, Pdk2, Pten, Rac1, Cdc42, Mtor, Gsk3b, Bad, Mdm2
